Regulator: ZMYM5 (zinc finger MYM-type containing 5)
Species: Homo sapiens
Database: CollecTRI2
Regulator class: candidate transcription cofactor
Content: signed links from curated resources and from text mining of abstracts (ExTRI2); counts in brackets are statements of an increase or a decrease

Repressed targets (1):
- PSEN1 (presenilin 1): ExTRI2 (0 up, 2 down); PMID 17126306, 20036849, 22607268
